DEFB136 (Homo sapiens): relations recorded in Comparative Toxicogenomics Database
This database curates links between chemicals and genes. Its gene-to-gene pairs are inferred by rule, often only because both genes are linked to the same chemical, so the cited papers may not show a direct effect.

DEFB136 is affected by CGP 52608 [PMID 28238834]; Resveratrol [PMID 23557933]; benzo[a]pyrene [PMID 30157460]; cadmium atom [PMID 35301059].
DEFB136 is in a complex with RORA.